CDYL2 (Homo sapiens): relations recorded in Comparative Toxicogenomics Database
Pathway Commons computed the links between genes from records about chemicals. Many just mean that two genes share a chemical or a treatment in the cited papers.

CDYL2 has its expression controlled by EGF [PMID 24758408]; TGFB1 [PMID 30165855].
CDYL2 is affected by 17beta-estradiol [PMID 24758408, 30165855]; 17beta-hydroxy-5alpha-androstan-3-one [PMID 29581250]; Aflatoxin B2 alpha [PMID 30157460]; CGP 52608 [PMID 28238834]; aflatoxin B1 [PMID 30157460]; aldehyde [PMID 25014914]; aristolochic acid A [PMID 33212167]; benzo[a]pyrene [PMID 19770486, 20064835, 27901495, 30157460]; butanal [PMID 26079696]; cisplatin [PMID 27392435]; gold molecular entity [PMID 34973136]; methcathinone [PMID 22303338]; pentanal [PMID 26079696]; potassium chromate [PMID 22714537]; propanal [PMID 26079696]; testosterone [PMID 33359661]; urethane [PMID 28818685].
CDYL2 is in a complex with RORA.